Regulator: KAT2A (lysine acetyltransferase 2A)
Species: Homo sapiens
Database: CollecTRI2
Regulator class: transcription cofactor
Content: signed links from curated resources and from text mining of abstracts (ExTRI2); counts in brackets are statements of an increase or a decrease

Activated targets (95):
- ABCB1 (ATP binding cassette subfamily B member 1): ExTRI2 (3 up, 0 down); PMID 22320423, 34496281, 35639349
- ABCG2 (ATP binding cassette subfamily G member 2 (JR blood group)): ExTRI2; PMID 35639349
- ADAM12 (ADAM metallopeptidase domain 12): ExTRI2; PMID 30753595
- AICDA (activation induced cytidine deaminase): ExTRI2; PMID 24209747
- AKT1 (AKT serine/threonine kinase 1): ExTRI2 (2 up, 1 down); PMID 30333255, 26378521, 30128014
- APP (amyloid beta precursor protein): ExTRI2; PMID 12885766
- ARG1 (arginase 1): ExTRI2; PMID 17218269
- ATM (ATM serine/threonine kinase): ExTRI2; PMID 29297932
- BRCA1 (BRCA1 DNA repair associated): ExTRI2 (2 up, 0 down); PMID 16260778, 24143013
- CBFA2T3 (CBFA2/RUNX1 partner transcriptional co-repressor 3): ExTRI2; PMID 31040112
- CCNA2 (cyclin A2): ExTRI2; PMID 23760262, 25627688
- CCND1 (cyclin D1): ExTRI2 (4 up, 0 down); PMID 23543735, 31610265
- CCNE1 (cyclin E1): ExTRI2 (3 up, 0 down); PMID 23543735
- CEBPB (CCAAT enhancer binding protein beta): ExTRI2; PMID 36165916, 23456364
- CFTR (CF transmembrane conductance regulator): ExTRI2 (2 up, 0 down); PMID 10075672
- CIITA (class II major histocompatibility complex transactivator): ExTRI2; PMID 25765819
- COL1A2 (collagen type I alpha 2 chain): ExTRI2; PMID 9430679
- CTNNB1 (catenin beta 1): ExTRI2; PMID 31610265
- CYP17A1 (cytochrome P450 family 17 subfamily A member 1): ExTRI2; PMID 17121866, 18184656
- DKK1 (dickkopf Wnt signaling pathway inhibitor 1): ExTRI2; PMID 27216891
- DMD (dystrophin): ExTRI2 (2 up, 0 down); PMID 35024765
- DNMBP (dynamin binding protein): ExTRI2; PMID 33985412
- E2F1 (E2F transcription factor 1): ExTRI2 (10 up, 1 down); PMID 23543735, 30079588, 35581525, 30128014, 28125090, 25627688
- EGR2 (early growth response 2): ExTRI2; PMID 28723564
- F2R (coagulation factor II thrombin receptor): ExTRI2; PMID 12637585
- FGF1 (fibroblast growth factor 1): ExTRI2 (3 up, 0 down); PMID 34156114
- FN1 (fibronectin 1): ExTRI2 (2 up, 0 down); PMID 33058867, 37777319
- FTH1 (ferritin heavy chain 1): ExTRI2; PMID 24750026
- GATA4 (GATA binding protein 4): ExTRI2 (2 up, 0 down); PMID 32019948, 28447752, 36112854, 20835911, 25101666
- GDF15 (growth differentiation factor 15): ExTRI2 (3 up, 0 down); PMID 29773900, 37147528
- HOXC11 (homeobox C11): ExTRI2 (2 up, 0 down); PMID 28541373, 35182065
- IL1B (interleukin 1 beta): ExTRI2; PMID 37313329
- IL2 (interleukin 2): ExTRI2; PMID 28424240
- IL2RB (interleukin 2 receptor subunit beta): ExTRI2; PMID 28723564
- IL9 (interleukin 9): ExTRI2 (2 up, 0 down); PMID 22904310
- ILF3 (interleukin enhancer binding factor 3): ExTRI2 (2 up, 0 down); PMID 31320749
- INS (insulin): ExTRI2 (2 up, 0 down); PMID 21774670
- IRF4 (interferon regulatory factor 4): ExTRI2 (4 up, 0 down); PMID 24072880
- KLF4 (KLF transcription factor 4): ExTRI2; PMID 24789055
- KLK3 (kallikrein related peptidase 3): ExTRI2; PMID 34381019
- KLKB1 (kallikrein B1): ExTRI2; PMID 34381019
- KPNA2 (karyopherin subunit alpha 2): ExTRI2; PMID 34508688
- LDHA (lactate dehydrogenase A): ExTRI2; PMID 31610265
- LGALS1 (galectin 1): ExTRI2 (2 up, 0 down); PMID 24129567, 17218269, 11007477
- LGALS7B (galectin 7B): ExTRI2; PMID 24129567
- MAPK1 (mitogen-activated protein kinase 1): ExTRI2; PMID 29249668
- MAPK14 (mitogen-activated protein kinase 14): ExTRI2; PMID 29249668
- MESP1 (mesoderm posterior bHLH transcription factor 1): ExTRI2; PMID 29754779
- METTL3 (methyltransferase 3, N6-adenosine-methyltransferase complex catalytic subunit): ExTRI2; PMID 35507004
- MMP2 (matrix metallopeptidase 2): ExTRI2; PMID 29733521
- MMP9 (matrix metallopeptidase 9): ExTRI2 (5 up, 0 down); PMID 37294072, 26378521, 30128014
- MYC (MYC proto-oncogene, bHLH transcription factor): ExTRI2 (5 up, 0 down); PMID 31497362, 31610265, 37224019, 15572685, 22745758, 33168647
- NCOA3 (nuclear receptor coactivator 3): ExTRI2 (6 up, 0 down); PMID 27486509, 32987137
- NKX2-5 (NK2 homeobox 5): ExTRI2 (2 up, 0 down); PMID 32019948, 36112854, 28447752, 25797917, 20835911
- NLRP3 (NLR family pyrin domain containing 3): ExTRI2; PMID 37313329
- NODAL (nodal growth differentiation factor): ExTRI2; PMID 17440986
- NOTCH1 (notch receptor 1): ExTRI2; PMID 37415153
- NR1H4 (nuclear receptor subfamily 1 group H member 4): ExTRI2; PMID 18842595
- PCNA (proliferating cell nuclear antigen): ExTRI2 (2 up, 0 down); PMID 26378521, 27486509
- PDGFA (platelet derived growth factor subunit A): ExTRI2 (3 up, 0 down); PMID 34156114
- PFKFB3 (6-phosphofructo-2-kinase/fructose-2,6-biphosphatase 3): ExTRI2; PMID 35209949
- PGP (phosphoglycolate phosphatase): ExTRI2 (2 up, 0 down); PMID 34496281
- POLH (DNA polymerase eta): ExTRI2; PMID 23033487
- POU5F1 (POU class 5 homeobox 1): ExTRI2; PMID 17440986
- PPARG (peroxisome proliferator activated receptor gamma): ExTRI2 (2 up, 0 down); PMID 25071153
- PRDM1 (PR/SET domain 1): ExTRI2 (3 up, 0 down); PMID 24072880
- PRDM16 (PR/SET domain 16): ExTRI2; PMID 25071153
- PRDM9 (PR/SET domain 9): ExTRI2; PMID 32663628
- RARB (retinoic acid receptor beta): ExTRI2; PMID 12885766
- RUNX1 (RUNX family transcription factor 1): ExTRI2; PMID 28723564
- RUNX2 (RUNX family transcription factor 2): ExTRI2; PMID 32111827
- SDS (serine dehydratase): ExTRI2; PMID 31313989
- SERPINE1 (serpin family E member 1): ExTRI2 (2 up, 0 down); PMID 33058867, 37777319
- SETD1A (SET domain containing 1A, histone lysine methyltransferase): ExTRI2 (3 up, 0 down); PMID 32663628
- SI (sucrase-isomaltase): ExTRI2 (2 up, 0 down); PMID 21697636
- SLC16A1 (solute carrier family 16 member 1): ExTRI2 (2 up, 0 down); PMID 34268311
- SLC2A1 (solute carrier family 2 member 1): ExTRI2; PMID 31610265
- SLC44A2 (solute carrier family 44 member 2 (CTL2 blood group)): ExTRI2 (2 up, 0 down); PMID 21367571
- SLC5A1 (solute carrier family 5 member 1): ExTRI2 (2 up, 0 down); PMID 21697636
- SLCO1A2 (solute carrier organic anion transporter family member 1A2): ExTRI2 (2 up, 0 down); PMID 34823432
- SNAI1 (snail family transcriptional repressor 1): ExTRI2; PMID 33221433
- SNAI2 (snail family transcriptional repressor 2): ExTRI2; PMID 30509125
- STAT3 (signal transducer and activator of transcription 3): ExTRI2 (2 up, 0 down); PMID 26378521, 30128014
- TBX21 (T-box transcription factor 21): ExTRI2; PMID 28723564
- TERT (telomerase reverse transcriptase): ExTRI2 (2 up, 0 down); PMID 24705139, 17967894
- TGFB1 (transforming growth factor beta 1): ExTRI2 (2 up, 0 down); PMID 38051951
- THRSP (thyroid hormone responsive): ExTRI2; PMID 11448969
- TNFRSF10A (TNF receptor superfamily member 10a): ExTRI2 (2 up, 0 down); PMID 25770212
- TNFRSF10B (TNF receptor superfamily member 10b): ExTRI2 (2 up, 0 down); PMID 25770212
- UBE2C (ubiquitin conjugating enzyme E2 C): ExTRI2 (3 up, 0 down); PMID 36292703
- VEGFA (vascular endothelial growth factor A): ExTRI2; PMID 35733790, 28642327
- YWHAQ (tyrosine 3-monooxygenase/tryptophan 5-monooxygenase activation protein theta): ExTRI2; PMID 24209747
- YWHAZ (tyrosine 3-monooxygenase/tryptophan 5-monooxygenase activation protein zeta): ExTRI2 (3 up, 0 down); PMID 31610265
- ZBTB16 (zinc finger and BTB domain containing 16): ExTRI2; PMID 36786377, 28723564
- ZNF2 (zinc finger protein 2): ExTRI2; PMID 37850793

Repressed targets (21):
- TBK1 (TANK binding kinase 1): ExTRI2; PMID 25269644
- ACADM (acyl-CoA dehydrogenase medium chain): ExTRI2; PMID 19491097
- BCL2 (BCL2 apoptosis regulator): ExTRI2 (1 up, 1 down); PMID 26086109
- CDH1 (cadherin 1): ExTRI2 (0 up, 2 down); PMID 36764210
- PAX6 (paired box 6): ExTRI2; PMID 36791914
- SQSTM1 (sequestosome 1): ExTRI2; PMID 33854041
- YY1 (YY1 transcription factor): ExTRI2; PMID 35024765
- BCL2L11 (BCL2 like 11): ExTRI2 (0 up, 6 down); PMID 28125090
- SLC2A4 (solute carrier family 2 member 4): ExTRI2; PMID 19491097, 35184403
- IFNB1 (interferon beta 1): ExTRI2 (0 up, 2 down); PMID 25269644, 11498590
- HOXC9 (homeobox C9): ExTRI2; PMID 27894818
- TP53 (tumor protein p53): ExTRI2; PMID 32987137
- CDKN1A (cyclin dependent kinase inhibitor 1A): ExTRI2 (1 up, 3 down); PMID 26378521, 22713239, 27486509, 30128014
- CAT (catalase): ExTRI2; PMID 19940161
- CEBPA (CCAAT enhancer binding protein alpha): ExTRI2 (1 up, 1 down); PMID 21521687, 27005833
- PTEN (phosphatase and tensin homolog): ExTRI2; PMID 30333255
- EGR1 (early growth response 1): ExTRI2 (2 up, 2 down); PMID 30333255, 28125090
- PPARGC1A (PPARG coactivator 1 alpha): ExTRI2, GOA (0 up, 2 down); PMID 23142079, 21888529, 27525514, 31313989
- CXCL8 (C-X-C motif chemokine ligand 8): ExTRI2 (0 up, 2 down); PMID 35843094
- PKM (pyruvate kinase M1/2): ExTRI2 (1 up, 1 down); PMID 34929209, 37294531
- HOXC8 (homeobox C8): ExTRI2; PMID 27894818

Targets with no sign in the literature, given a positive sign by the database's default rules (23):
- BCLAF1 (BCL2 associated transcription factor 1): ExTRI2; PMID 21454709
- CCNB1 (cyclin B1): ExTRI2; PMID 18243098
- CDK1 (cyclin dependent kinase 1): ExTRI2; PMID 18243098
- CDK5 (cyclin dependent kinase 5): ExTRI2; PMID 32310180
- COL2A1 (collagen type II alpha 1 chain): ExTRI2; PMID 23873758
- DMP1 (dentin matrix acidic phosphoprotein 1): ExTRI2; PMID 37790473
- DROSHA (drosha ribonuclease III): ExTRI2; PMID 24009686
- DSPP (dentin sialophosphoprotein): ExTRI2; PMID 37790473
- FOXM1 (forkhead box M1): ExTRI2; PMID 36974338
- HMGA2 (high mobility group AT-hook 2): ExTRI2; PMID 29733521
- IQGAP1 (IQ motif containing GTPase activating protein 1): ExTRI2; PMID 28426192
- MGAM (maltase-glucoamylase): ExTRI2; PMID 29762370
- NRG1 (neuregulin 1): ExTRI2; PMID 36241947
- PDK4 (pyruvate dehydrogenase kinase 4): ExTRI2; PMID 27525514
- PPARGC1B (PPARG coactivator 1 beta): ExTRI2; PMID 19491097
- RPA1 (replication protein A1): ExTRI2; PMID 28854355
- SMC1A (structural maintenance of chromosomes 1A): ExTRI2; PMID 28426192
- SOD2 (superoxide dismutase 2): ExTRI2; PMID 27147598, 34371001
- SREBF1 (sterol regulatory element binding transcription factor 1): ExTRI2; PMID 37296155
- TAS2R64P (taste 2 receptor member 64, pseudogene): ExTRI2; PMID 18089809
- TERF1 (telomeric repeat binding factor 1): ExTRI2; PMID 19683498
- TXNIP (thioredoxin interacting protein): ExTRI2; PMID 35184403
- USP22 (ubiquitin specific peptidase 22): ExTRI2; PMID 19683498
